Pathway figure: Dopamine Signalling in Mushroom Bodies Regulates Temperature-Preference Behaviour in Drosophila
Paper: Dopamine Signalling in Mushroom Bodies Regulates Temperature-Preference Behaviour in Drosophila. Sunhoe Bang, et al. PLoS Genet. 2011 Mar;7(3):e1001346. PMC3063753, F1
Candidate Homo sapiens genes, from OCR of the figure and alias matching: DDC

Caption: (A) Dopamine biosynthetic pathway and enzymes (blue) with their inhibitors (red). TH converts tyrosine to L-DOPA, and then DDC converts L-DOPA to dopamine. AMPT is an inhibitor of TH, and HBH is an inhibitor of DDC. See text for the abbreviations. (B) Formulas for AILow and AIHigh. AI values: 1, all flies resided in the intermediate temperature region; 0, all flies distributed evenly between the intermediate and the other regions; −1, all flies distributed in the low or high temperature region.
